An enzyme class
Reactions measured:
- NADH + H+ + Glutathione amide disulfide <-> NAD+ + 2 Glutathione amide
- NAD+ + 2 Reduced glutathione <-> NADH + H+ + Oxidized glutathione
- H+ + NADPH + Glutathione amide disulfide <-> NADP+ + 2 Glutathione amide

EC 1.8.1.16, glutathione amide reductase (SABIO-RK enzyme)
Other names: glutathione amide:NAD+ oxidoreductase; GAR
Class: Oxidoreductases > Acting on a sulfur group of donors > With NAD(+) or NADP(+) as acceptor